Pathway figure: Schematic summary of high glucose activated NFKB pathway
Paper: NF-κB and STAT3 co-operation enhances high glucose induced aggressiveness of cholangiocarcinoma cells. Charupong Saengboonmee, et al. Life Sci. ;262:118548-118548. PMC7686287, F6
Text mining of the figure suggests these Homo sapiens genes: IL1B, JAK2, JAK1, STAT3, MMP2, MMP7, CCND1

Caption: High glucose induces the expression of IL-1β, the upstream activator of NF-κB pathway and, hence, increases p-IKK/IKK in CCA cells. The activated IKK phosphorylates IκB resulting in the release and translocation of NF-κB transcription factor to the nucleus. The NF-κB activation results in the transcription of its downstream target including IL-1β which acts as positive feedback for the pathway stimulation and IL-6 which act as a signaling cytokine in a crosstalk with STAT3 pathway. Both NF-κB and STAT3 orchestrate and contribute to the effect of high glucose-induced aggressiveness of CCA. (Dash lines represent the mechanisms proven in other reports.)
